MNXR105758: Y+LAT2 Utilized transport

Reaction: L-proline [side 1] + Na(+) [side 1] + L-isoleucine [side 2] = L-proline [side 2] + Na(+) [side 2] + L-isoleucine [side 1]
Mass and charge balanced. Transport between compartments.
Compounds:
- L-proline (MNXM114; chebi:60039), C5H9NO2, charge 0, SMILES O=C([O-])[C@@H]1CCC[NH2+]1
- Na(+) (MNXM27; chebi:29101), Na, charge 1, SMILES [Na+]
- L-isoleucine (MNXM728337; chebi:58045), C6H13NO2, charge 0, SMILES CC[C@H](C)[C@H]([NH3+])C(=O)[O-]

The same reaction in each source database:
- BiGG r1836 (Y+LAT2 Utilized transport): Sodium [cytosol] + L-Proline [cytosol] + L-Isoleucine [extracellular] = L-Isoleucine [cytosol] + Sodium [extracellular] + L-Proline [extracellular]
- VMH r1836: Sodium [extracellular] + L-isoleucine [cytosol] + L-proline [extracellular] => Sodium [cytosol] + L-isoleucine [extracellular] + L-proline [cytosol]
